# aurachin C monooxygenase/isomerase
KEGG ortholog K21272
Symbol: auaG
EC: 1.14.13.222

[Reactions catalysed]
* Aurachin C + NADH + H+ + Oxygen <=> 4-Hydroxy-2-methyl-3-oxo-4-[(2E,6E)-farnesyl]-3,4-dihydroquinoline 1-oxide + NAD+ + H2O (R11382)
* Aurachin C + NADPH + H+ + Oxygen <=> 4-Hydroxy-2-methyl-3-oxo-4-[(2E,6E)-farnesyl]-3,4-dihydroquinoline 1-oxide + NADP+ + H2O (R11383)

[Pathways]
* Biosynthesis of various antibiotics (map00998)
* Metabolic pathways (map01100)
* Biosynthesis of secondary metabolites (map01110)

[Modules]
* Aurachin biosynthesis, anthranilate => aurachin A (M00848)

[Functional classification]
* Enzymes > 1. Oxidoreductases > 1.14  Acting on paired donors, with incorporation or reduction of molecular oxygen > 1.14.13  With NADH or NADPH as one donor, and incorporation of one atom of oxygen into the other donor > 1.14.13.222  aurachin C monooxygenase/isomerase

[Cross-references]
* COG: COG0654
* GO: 0102563

[References]
* Katsuyama Y et al. A semipinacol rearrangement directed by an enzymatic system featuring dual-function FAD-dependent monooxygenase. Angew Chem Int Ed Engl 51:9437-40 (2012) doi:10.1002/anie.201204138
